aerobic carbon monoxide dehydrogenase (EC 1.2.5.3): catalytic mechanism

Carbon monoxide dehydrogenase (CODH), a member of the xanthine oxidase family based on its overall amino acid sequence and three-dimensional structure, catalyses the reversible oxidation of carbon monoxide to carbon dioxide with the loss of two electrons to a variety of electron acceptors can be used by these enzymes including ferredoxin, methyl viologen and benzyl viologen. The CO2 that is produced is assimilated by the Calvin-Benson-Basham cycle, while the electrons are transferred to a quinone via the FAD site, and continue through the electron transfer chain to a dioxygen terminal acceptor. Under aerobic conditions carbon monoxide can be used as sole carbon and energy source by the carboxidotrophic bacteria, a taxonomically diverse group of obligate or facultative chemolithoautotrophic species. The aerobic enzymes (this entry) categorised so far are molybdenum-containing iron-sulphur proteins whilst the anerobic dehydrogenases are mostly nickel-containing iron-sulphur enzymes. CODH is a dimer of heterotrimers, where each heterotrimer consists of a small iron-sulphur subunit, a medium FAD-containing flavoprotein subunit and a large molybdopterin-containign subunit which contains the active site [PMID:10430865, PMID:12475995]. The large subunit is divided into two domains. The N-terminal domain is composed of mainly of a five-and four-stranded mixed beta-sheet and interacts with the small and medium subunits. The C-terminal domain contains a region which interacts with its counterpart in the overall dimer, providing the main dimer contact, and a beta-sheet surrounded by alpha helices. The active site located in the large subunit and contains a novel dinuclear heterometal [CuSMo(=O)OH] cluster.
Reference protein: Carbon monoxide dehydrogenase small chain, coxS (P19921) of Afipia carboxidovorans (strain ATCC 49405 / DSM 1227 / KCTC 32145 / OM5) (Oligotropha carboxidovorans); Carbon monoxide dehydrogenase large chain, coxL (P19919) of Afipia carboxidovorans (strain ATCC 49405 / DSM 1227 / KCTC 32145 / OM5) (Oligotropha carboxidovorans); Carbon monoxide dehydrogenase medium chain, coxM (P19920) of Afipia carboxidovorans (strain ATCC 49405 / DSM 1227 / KCTC 32145 / OM5) (Oligotropha carboxidovorans)
Reaction: carbon monoxide (CHEBI:17245) + water (CHEBI:15377) + 1,4-benzoquinones (CHEBI:132124) => carbon dioxide (CHEBI:16526) + hydroquinones (CHEBI:24646)

Catalytic residues:
- Glu763 (Glu763 in PDB 1n62 chain B, CATH 3.30.365.10): proton acceptor, proton donor, proton relay
- Gln240 (Gln240 in PDB 1n62 chain B, CATH 3.30.365.10): electrostatic stabiliser
- Cys388 (Cys388 in PDB 1n62 chain B): metal ligand
- Arg387 (Arg387 in PDB 1n62 chain B): electrostatic stabiliser

Mechanism proposal 1 (rating 3 of 3): In this proposal, the reaction proceeds via a stable C-S intermediate. This mechanism starts in the oxidized Mo(VI)-Cu(I) state. The substrate carbon monoxide (CO) reaches the cluster through the substrate channel. CO coordinates to the copper (I) centre. This activates the CO and allows for the formation of the C-O bond between CO and the oxygen derived ligand on Mo(VI). This results in the reduction of the molybdenum to Mo(IV) and the formation of a five membered ring. Carbon dioxide is then released, and the molybdenum becomes a 4-coordinated Mo(IV). Reoxidation of the Mo(IV) centre by an external electron acceptor completes the proposed catalytic cycle. Electrons released are transferred via the sulfido ligand to yield the reduced Mo(IV) state. Cu(I) does not change oxidation state during the mechanism. The chain of redox active cofactors (type-I [2Fe2S] cluster, type-II [2Fe2S] cluster, and FAD) facilitates the reoxidation of the reduced Mo-ion through electron transfer from the active site Mo to external redox partners like cytochrome b561.
Step 1. The Carbanion of carbon monoxide initiates a nucleophilic attack on the oxo group coordinated to the Mo(VI) centre, which results in the reduction of the molybdenum to Mo(IV). The C#O triple bond reduces in order to C=O.
Step 2. The sulfur dianion bridging the Mo(IV) and Cu(I) centres initiates a nucleophilic attack on the carbocation in a substitution reaction that displaces the carbon from the Cu(I) centre.
Step 3. The carbonyl oxygen initiates a nucleophilic attack on the Cu(I) centre in a substitution reaction that displaces the bridging sulfur ligand from the Cu(I) centre.
Step 4. Glu763 deprotonates water, initiates a nucleophilic attack on the Mo(IV) centre, displacing the negatively charged oxygen of the carboxylate group in a substitution reaction, which initiates an elimination of the sulfur group, to reform the bridging sulfur dianion and the formation of carbon dioxide, which decoordinates from the metal centre.
Step 5. Water deprotonates Glu763, which then deprotonates the Mo(V) bound hydroxide, initiating the second single electron transfer, through two iron-sulfur clusters to FAD, and thence to an external electron acceptor. This regenerates the cofactor.
Step 6. The second single electron transfer from the Mo(V) through two iron-sulfur clusters to FAD, and thence to an external electron acceptor. This regenerates the cofactor.
Step 7. Water deprotonates Glu763 in an inferred return step.
Chemical components: intramolecular nucleophilic addition, cyclisation, native state of cofactor regenerated, intermediate terminated, inferred reaction step, overall product formed, native state of enzyme regenerated, proton relay, decoordination from a metal ion, electron transfer, cofactor used, electron relay, coordination to a metal ion, overall reactant used, intermediate formation, proton transfer, intramolecular nucleophilic substitution
References: Catalysis at a dinuclear [CuSMo(O)OH] cluster in a CO dehydrogenase resolved at 1.1-A resolution (PMID:12475995); The mechanism of Mo-/Cu-dependent CO dehydrogenase (PMID:15971074); Crystal structure and mechanism of CO dehydrogenase, a molybdo iron-sulfur flavoprotein containing S-selanylcysteine (PMID:10430865); Binding of Flavin Adenine Dinucleotide to Molybdenum-containing Carbon Monoxide Dehydrogenase from Oligotropha carboxidovorans: STRUCTURAL AND FUNCTIONAL ANALYSIS OF A CARBON MONOXIDE DEHYDROGENASE SPECIES IN WHICH THE NATIVE FLAVOPROTEIN HAS BEEN REPLACED BY ITS RECOMBINANT COUNTERPART PRODUCED IN ESCHERICHIA COLI (PMID:10636886); The Role of Se, Mo and Fe in the Structure and Function of Carbon Monoxide Dehydrogenase (PMID:11076018); Quantum chemical modeling of CO oxidation by the active site of molybdenum CO dehydrogenase (PMID:15834924); Kinetic and Spectroscopic Studies of the Molybdenum-Copper CO Dehydrogenase from Oligotropha carboxidovorans (PMID:20178978); Substitution of Silver for Copper in the Binuclear Mo/Cu Center of Carbon Monoxide Dehydrogenase from Oligotropha carboxidovorans (PMID:21774528); Reaction of the Molybdenum- and Copper-Containing Carbon Monoxide Dehydrogenase fromOligotropha carboxydovoranswith Quinones (PMID:21275368); 13C and63,65Cu ENDOR studies of CO Dehydrogenase fromOligotropha carboxidovorans. Experimental Evidence in Support of a Copper–Carbonyl Intermediate (PMID:24147852); Orbital contributions to CO oxidation in Mo-Cu carbon monoxide dehydrogenase. (PMID:24322538); Insights into the posttranslational assembly of the Mo-, S- and Cu-containing cluster in the active site of CO dehydrogenase of Oligotropha carboxidovorans (PMID:25377894)

Mechanism proposal 2 (rating 3 of 3): Proposed catalytic cycle for CODH that avoids formation of a stable C-S bonded intermediate. This mechanism starts in the oxidized Mo(VI)-Cu(I) state. The substrate carbon monoxide (CO) reaches the cluster through the substrate channel. CO coordinates to the copper (I) centre. This activates the CO and allows for the formation of the C-O bond between CO and the oxygen derived ligand on Mo(VI). This results in the reduction of the molybdenum to Mo(IV) and the formation of a five membered ring. Carbon dioxide is then released, and the molybdenum becomes a 4-coordinated Mo(IV). Reoxidation of the Mo(IV) centre by an external electron acceptor completes the proposed catalytic cycle. Electrons released are transferred via the sulfido ligand to yield the reduced Mo(IV) state. Cu(I) does not change oxidation state during the mechanism. The chain of redox active cofactors (type-I [2Fe2S] cluster, type-II [2Fe2S] cluster, and FAD) facilitates the reoxidation of the reduced Mo-ion through electron transfer from the active site Mo to external redox partners like cytochrome b561.
Step 1. The Carbanion of carbon monoxide initiates a nucleophilic attack on the oxo group coordinated to the Mo(VI) centre, which results in the reduction of the molybdenum to Mo(IV). The C#O triple bond reduces in order to C=O.
Step 2. A water molecule, activated by Glu763 ligates to the Cu(I) centre.
Step 3. The hydroxide anion initiates a nucleophilic attack on the carbenium ion, breaking the Cu-C coordinate bond.
Step 4. the intermediate collapses (probably initiated by Glu763), eliminating carbon dioxide and reforming the oxo ligand on Mo(IV).
Step 5. A single electron transfer, through two iron-sulfur clusters to FAD, and thence to an external electron acceptor. This regenerates the cofactor.
Step 6. The second single electron transfer from the Mo(V) through two iron-sulfur clusters to FAD, and thence to an external electron acceptor. This regenerates the cofactor.
Step 7. Water deprotonates Glu763 in an inferred return step.
Chemical components: intramolecular nucleophilic addition, cyclisation, intermediate terminated, native state of cofactor regenerated, inferred reaction step, overall product formed, bimolecular nucleophilic substitution, native state of enzyme regenerated, proton relay, electron transfer, cofactor used, decarboxylation, electron relay, coordination to a metal ion, bimolecular elimination, intermediate formation, proton transfer
References: Orbital contributions to CO oxidation in Mo-Cu carbon monoxide dehydrogenase. (PMID:24322538); Insights into the posttranslational assembly of the Mo-, S- and Cu-containing cluster in the active site of CO dehydrogenase of Oligotropha carboxidovorans (PMID:25377894)
